Automatic matches of the figure's words to Homo sapiens gene names (unchecked): TF, ACE2, ACE, IL1B, IL2, IL6, CXCL10, POLI, IFNG, IL10, APC, CD4, IL4
Automatic matches of the figure's words to Mus musculus gene names (unchecked): Ce2, Ace2, Ace, Il1b, Il2, Il6, Cxcl10, Poli, Ifng, Il10, Ifna, Apc, Cd4, Il4

Caption: Azithromycin effects in the pathophysiology of COVID-19 after receptor-mediated endocytosis, both viral (PAMP) and host released (DAMP) molecules trigger antiviral pathways. SARS-CoV-2 induces a strong NF-KB pathway activation but supresses interferon-related gene transcription. This promotes macrophage activation and the release of pro-inflammatory cytokines and supresses an effective cellular immune answer. In severe COVID-19, this imbalanced immune answer causes a so called ‘cytokine storm’. Neutrophils are drawn to the site of inflammation. Together with activated endothelial cells they contribute to hypercoagulation. They also contribute to a strong fibroblast activation, raising the concern for fibrotic complications in the long term. Current data shows that an effective Th2 response is more likely to occur in severe infection. It remains uncertain whether immunoglobulin release is beneficial or rather enhances the acute inflammation by mechanisms such as antibody-dependent enhancement. Azithromycin stimulatory and inhibitory immunomodulatory effects. Ang II, angiotensin I; CCL5, C-C motif chemokine ligand 5 (=RANTES); CTL, cytotoxic T-cell; CXCL, C-X-C motif chemokine ligand; DAMP, danger associated molecular pattern, GMCSF, granulocyte macrophage colony stimulating factor; IFN, interferon, IL, interleukin; IRF, interferon inducible factors; NET, neutrophil extracellular traps; NF-KB, nuclear factor kappa beta; NK, natural killer cell; NLRP3, nod-like receptor pyrin domain containing 3; P2RX, purinergic receptor P2X; PAMP, pathogen associated molecular pattern; PDGF, platelet-derived growth factor; RIG, retinoic acid inducible gene 1; Th, T helper cell; TLR, toll like receptor; TNF, tumour necrosis factor.
Paper: Rationale for azithromycin in COVID-19: an overview of existing evidence. Iwein Gyselinck, et al. BMJ Open Respir Res. 2021;8(1):e000806. PMC7811960, F2
Pathway figure: Azithromycin effects in the pathophysiology of COVID-19 after receptor-mediated endocytosis, both viral (PAMP) and host released (DAMP) molecules trigger antiviral pathways
